Relations of Homo sapiens C12orf43 in Comparative Toxicogenomics Database, through Pathway Commons
Gene-to-gene relations here were derived automatically, often by joining two papers through a shared chemical. They need not mean that one gene acts on the other.

C12orf43 has its state changed by OGA.
C12orf43 is affected by FR900359 [PMID 37730182]; enzyme inhibitor [PMID 23301498]; ribonucleotide.